Reaction: H+ + NADPH + 2-Fluoro-D-glucose <-> NADP+ + 2-Fluoro-D-sorbitol (SABIO-RK)
MetaNetX Reaction: MNXR129630

Bos taurus: aldehyde reductase (EC 1.1.1.21).
  - 2-Fluoro-D-glucose + H+ + NADPH => NADP+ + 2-Fluoro-D-sorbitol; rate law Michaelis-Menten; pH 7.2, 27 °C; kcat 0.05 ± 0.003667 s^-1, Km(2-Fluoro-D-glucose) 0.0125 ± 0.0026 M, concentration(NADPH) 0.00016 M, concentration(2-Fluoro-D-glucose) 0 to 0.25 M